Phospholipid metabolism in Ehrlichia ruminantium (strain Gardel)

Class: Lipid metabolism

Member: Phosphate acyltransferase, gene plsX (ERGA_CDS_05930), UniProt Q5FFT4, EC 2.3.1.274
  a fatty acyl-[ACP] + phosphate = an acyl phosphate + holo-[ACP] [RHEA:42292]
  Location: Cytoplasm
  Function: Catalyzes the reversible formation of acyl-phosphate (acyl-PO(4)) from acyl-[acyl-carrier-protein] (acyl-ACP). This enzyme utilizes acyl-ACP as fatty acyl donor, but not acyl-CoA.
  Evidence for the pathway: by sequence model
Member: Glycerol-3-phosphate acyltransferase, gene plsY (ERGA_CDS_00020), UniProt Q5FF11, EC 2.3.1.275
  an acyl phosphate + sn-glycerol 3-phosphate = a 1-acyl-sn-glycero-3-phosphate + phosphate [RHEA:34075]
  Location: Cell inner membrane; Multi-pass membrane protein
  Function: Catalyzes the transfer of an acyl group from acyl-phosphate (acyl-PO(4)) to glycerol-3-phosphate (G3P) to form lysophosphatidic acid (LPA). This enzyme utilizes acyl-phosphate as fatty acyl donor, but not acyl-CoA or acyl-ACP.
  Evidence for the pathway: by sequence model
